Bestrophin-4 (gene BEST4, UniProt Q8NFU0, HMDBP07427, locus 1p33-p32.3); also called Vitelliform macular dystrophy 2-like protein 2

Organism: Homo sapiens
Location: Cell membrane; Multi-pass membrane protein
General function: Involved in chloride channel activity
Specific function: Forms calcium-sensitive chloride channels. Permeable to bicarbonate
Domains: Bestrophin (PF01062)

Associated metabolites:
Hydrogen carbonate; Calcium; Chloride ion

References:
PMID 15489334, PMID 16710414, PMID 12907679, PMID 18400985, PMID 12032738